Text mining of the figure suggests these Homo sapiens genes: MYC, TLE1, TLX1, HES1, TLE4, PTEN, CYLD, HES4, BCL2, FLT3, TLE3, FOXC1, HDAC1
Text mining of the figure suggests these Mus musculus genes: Myc, Tle1, Tlx1, Hes1, Tle4, Pten, Cyld, Bcl2, Flt3, Tle3, Foxc1, Hdac1

Caption: TLE-regulated pathways in AML and T-ALL development. On the one hand, deletion of a portion of the long arm of chromosome 9, del (9q), or CpG island hypermethylation in the TLE1 promoter causes genetic or epigenetic silencing of TLE1 and TLE4 in AML cells. The loss of TLE1/TLE4 disrupts the TLE/HES1/HDAC complex, which otherwise inhibits AML growth by increasing p53/p21 and decreasing Bcl-2 expression (). Loss of HES1/TLEs may also promote AML growth by derepressing FLT3 expression () and enhancing Wnt signaling activation. On the other hand, AML oncogenic events promote cell proliferation and disrupt the terminal differentiation of myeloid cells, both of which are required for AML development. Notch activation promotes T-ALL development by several means. It directly upregulates the Notch target gene MYC to promote tumor cell survival. Notch activation inhibits E47, which leads to committed T lineage differentiation of T-ALL cells. In addition, Notch activates HES1 expression and suppresses the expression of PTEN and CYLD, thereby enhancing PI3K and NF-κB pathway activation and cell proliferation.
Paper: Roles of transducin-like enhancer of split (TLE) family proteins in tumorigenesis and immune regulation. Guiping Yu, et al. Front Cell Dev Biol. 2022;10:1010639. PMC9692235, F6
Pathway figure: Transducin-like enhancer of split (TLE) family proteins in tumorigenesis and immune regulation
